tocotrienol, delta
Rattus norvegicus, Comparative Toxicogenomics Database, MeSH C082097

Effects on cell and tissue processes:
- tocotrienol, delta results in increased autophagy, in Liver, Hepatocytes, Cell Line, Tumor (PMID 20307493)
